Phosphatidylethanolamine Biosynthesis PE(9D5/11M3) (SMP0030363, PW031245)

Organism: Homo sapiens
Category: Metabolite Pathway / Metabolic

Reactions and transport
1. PC(9D5/11M3) + L-Serine => Choline + PS(9D5/11M3); enzyme: Phosphatidylserine synthase 1 (PTDSS1); EC 2.7.8.-
2. PS(9D5/11M3) => PE(9D5/11M3) + Carbon dioxide; enzyme: Phosphatidylserine decarboxylase proenzyme (PISD)
3. Ethanolamine + Adenosine triphosphate => Adenosine diphosphate + Hydrogen Ion + O-Phosphoethanolamine; enzyme: Choline kinase alpha (CHKA); EC 2.7.1.82
4. Cytidine triphosphate + O-Phosphoethanolamine => CDP-Ethanolamine + Pyrophosphate; enzyme: Ethanolamine-phosphate cytidylyltransferase (PCYT2); EC 2.7.7.14
5. DG(9D5/11M3/0:0) + CDP-Ethanolamine => Cytidine monophosphate + PE(9D5/11M3); enzyme: Choline/ethanolaminephosphotransferase 1 (CEPT1)

Linked pathways
Phosphatidylcholine Biosynthesis via PC(9D5/11M3)

Proteins
Phosphatidylserine synthase 1 (PTDSS1, P48651); Phosphatidylserine decarboxylase proenzyme (PISD, Q9UG56); Ethanolamine-phosphate cytidylyltransferase (PCYT2, Q99447); Choline/ethanolaminephosphotransferase 1 (CEPT1, Q9Y6K0); Choline kinase alpha (CHKA, P35790)

Metabolites
Adenosine diphosphate; Adenosine triphosphate; CDP-Ethanolamine; Carbon dioxide; Choline; Cytidine monophosphate; Cytidine triphosphate; DG(9D5/11M3/0:0); Ethanolamine; Hydrogen Ion; L-Serine; O-Phosphoethanolamine; PC(9D5/11M3); PE(9D5/11M3); PS(9D5/11M3); Pyrophosphate

Description
Phosphatidylethanolamines (PE) are a class of phospholipids that incorporate a phosphoric acid headgroup into a diacylglycerol backbone. They are the second most abundant phospholipid in eukaryotic cell membranes, and contrary to phosphatidylcholine, it is concentrated with phosphatidylserine in the cell membrane's inner leaflet. In Homo sapiens, there exist two phosphatidylethanolamine biosynthesis pathways. In the visualization, all enzymes that are dark green in colour are membrane-localized. The first pathway synthesizes phosphatidylethanolamine from ethanolamine via the Kennedy pathway. First, the cytosol-localized enzyme choline/ethanolamine kinase catalyzes the conversion of choline into phosphocholine. Second, choline-phosphate cytidylyltransferase, localized to the endoplasmic reticulum membrane, catalyzes the conversion of phosphocholine to CDP-choline. Last, choline/ethanolaminephosphotransferase catalyzes phosphatidylcholine biosynthesis from CDP-choline. It requires either magnesium or manganese ions as cofactors. Phosphatidylethanolamine is also synthesized from phosphatidylserine at the mitochondrial inner membrane by phosphatidylserine decarboxylase. Phosphatidylserine, itself, is synthesized using a base-exchange reaction with phosphatidylcholine. This reaction is catalyzed by phosphatidylserine synthase which is located in the endoplasmic reticulum membrane.

References
PMID 22791820, PMID 10893425, PMID 19915674, PMID 1618328, PMID 16554811, PMID 15489334, PMID 9083101, PMID 14702039